Relations of Homo sapiens RPL21P87 in Comparative Toxicogenomics Database, through Pathway Commons

RPL21P87 is affected by Arsenic [PMID 32525701].